ZADH2: innate immunity interactions
Curated in InnateDB. Organism: Homo sapiens.

APP interacts with ZADH2 (physical association). protein array, PMID 21832049